Intracellular levels of interleukins are related to circulating UCB and underlying molecular measures of heme catabolism
Characteristics of the heme catabolic pathway in mild unconjugated hyperbilirubinemia and their associations with inflammation and disease prevention. Christine Mölzer, et al. Sci Rep. 2017;7:755. PMC5429724, Figure 4

Intracellular levels of interleukins are related to circulating UCB and underlying molecular measures of heme catabolism. Figure 4 shows explanatory powers of parameters that are involved in the heme catabolic pathway for variation in inflammatory markers. Inflammation appears to be directly influenced by UCB on the one hand, and by HMOX/BLVRA genetic expressions on the other. As far as UCB was concerned, a further connection with markers of inflammation was found that was mainly established through the variables of body composition (BMI, BF). Variation in the unspecific inflammatory marker of CRP is merely explained by the demographic variable age as well as body composition. The interconnection of iron and UCB emphasizes a potential feedback-loop of UCB on heme catabolism. Stepwise linear regression analysis was performed to assess inter-variable dependence and explanatory power (%), based on corrected R2 values and a p-value of ≤0.05 (Supplementary Table ). CEffect valid for control subjects only. Abbreviations: UCB: unconjugated bilirubin; UGT1A1: UGT1A1 genotype; IL-6/IL-1β: intracellular interleukins 6 and 1β; BLVRA expr.: genetic expression of biliverdin reductase; HMOX expr.: genetic expression of heme oxygenase; Hpt: haptoglobin; CRP: C-reactive protein; SAA: serum amyloid A.

Possible Homo sapiens genes, matched automatically to the figure's text: HPT, BLVRA, CRP
